Kim2021 - Development of a Genome-Scale Metabolic Model and Phenome Analysis of the Probiotic Escherichia coli Strain Nissle 1917 (BioModels BIOMD0000001062): Reactions with no subsystem (part 7 of 7)
Organism: Escherichia coli
896 reactions and 480 genes.

- GDP + Glutaredoxin (reduced) → DGDP + Glutaredoxin (oxidized) + H2O in the cytosol. Ribonucleoside-diphosphate reductase (GDP) (glutaredoxin), encoded by (grxA [ECOLIN_RS04520] and nrdE [ECOLIN_RS14920] and nrdF [ECOLIN_RS14925]) or (nrdE [ECOLIN_RS14920] and nrdF [ECOLIN_RS14925] and grxB [ECOLIN_RS06170]) or (nrdE [ECOLIN_RS14920] and nrdF [ECOLIN_RS14925] and grxD [ECOLIN_RS09220]) or (nrdE [ECOLIN_RS14920] and nrdF [ECOLIN_RS14925] and grxC [ECOLIN_RS20605]).
- Arsenate + 2 Reduced glutathione → Arsenite + Oxidized glutathione + H2O in the cytosol. Arsenate reductase (EC 1.20.4.1), encoded by grxB [ECOLIN_RS06170] and arsC [ECOLIN_RS20010].
- 2-hydroxyethyldisulfide + 2 Reduced glutathione → 2 Mercaptoethanol + Oxidized glutathione in the cytosol. 2-hydroxyethyldisulfide reductase, encoded by yghU [ECOLIN_RS17225] or yfcG [ECOLIN_RS13360].
- S-Sulfo-L-cysteine + 2 Reduced glutathione → L-Cysteine + Oxidized glutathione + H+ + Sulfite in the cytosol. S-sulfo-L-cysteine sulfite lyase, no gene assigned.
- Guanosine 3'-diphosphate 5'-triphosphate + H2O → GTP + Diphosphate in the cytosol. Guanosine 3'-diphosphate 5'-triphosphate 3'-diphosphatase (EC 3.1.7.2), encoded by spoT [ECOLIN_RS20790].
- GTP + H2O → Cyclic pyranopterin monophosphate + Diphosphate in the cytosol. Cyclic pyranopterin monophosphate synthase (EC 4.1.99.18), encoded by moaC [ECOLIN_RS04175] and moaA [ECOLIN_RS04165].
- Lipoyl-AMP → AMP + Lipoate (protein bound) in the cytosol. Lipoyl-adenylate protein ligase, encoded by lplA [ECOLIN_RS31805].
- CDP + H+ + Phosphoenolpyruvate → CTP + Pyruvate in the cytosol. Pyruvate kinase(4) (EC 2.7.1.40), encoded by pykA [ECOLIN_RS10330].
- H2O + Nicotinamide adenine dinucleotide - reduced → (R)-NADHX in the cytosol. NADH hydratase, encoded by gapA [ECOLIN_RS09920] (can also be spontaneous).
- Adenosine 5'-(3-{5-[(2S)-5-carbamoyl-2-hydroxy-3,4-dihydropyridin-1-yl]-5-deoxy-?-D-ribofuranosyl} dihydrogen diphosphate) ⇌ (R)-NADHX in the cytosol. NADHX epimerase, encoded by nnr [ECOLIN_RS24205].
- D-Xylonate ⇌ 2-dehydro-3-deoxy-D-arabinonate + H2O in the cytosol. D-xylonate dehydratase, encoded by yjhG [ECOLIN_RS26970].
- 2 ATP + H+ → P1,P4-Bis(5'-adenosyl) tetraphosphate + Diphosphate in the cytosol. Ap4A synthetase (EC 2.7.7), encoded by lysU [ECOLIN_RS23895].
- 6-Phospho-D-gluconate + H2O → D-Gluconate + Phosphate in the cytosol. Phosphogluconate phosphatase, encoded by yieH [ECOLIN_RS21390] or yqaB [ECOLIN_RS15000].
- Nicotinamide adenine dinucleotide - reduced + Peroxyaminoacrylate → 3-Aminoacrylate + H2O + Nicotinamide adenine dinucleotide in the cytosol. Peroxyaminoacrylate reductase, encoded by rutC [ECOLIN_RS05270].
- 1-O-methyl-Beta-D-glucuronate + H2O → D-Glucuronate + Methanol in the cytosol. 1-O-Methyl-Beta-D-glucuronidase, encoded by uidA [ECOLIN_RS09025].
- Crotonoyl-CoA + Flavin adenine dinucleotide reduced → Butanoyl-CoA + Flavin adenine dinucleotide oxidized in the cytosol. Acyl-CoA dehydrogenase (butanoyl-CoA), encoded by ydiO [ECOLIN_RS09470].
- 2 Citrate + Iron (Fe3+) → Fe(III)dicitrate in the extracellular space. Dicitrate Fe(III) binding (spontaneous), spontaneous (no gene).
- Fe-enterobactin + H2O → 2-3-dihydroxybenzoylserine trimer-Fe-III in the cytosol. Enterochelin Esterase (Fe containing), encoded by fes [ECOLIN_RS03210].
- 2 2-3-dihydroxybenzoylserine trimer-Fe-III + Nicotinamide adenine dinucleotide phosphate - reduced → 2 2-3-dihydroxybenzoylserine trimer + 2 Fe2+ + 3 H+ + Nicotinamide adenine dinucleotide phosphate in the cytosol. Fe(III)-(2,3-dihydroxybenzoylserine)3 reductase via NADPH, encoded by nfeF [ECOLIN_RS17720].
- 2 Fe-enterobactin + Nicotinamide adenine dinucleotide phosphate - reduced → 2 Enterochelin + 2 Fe2+ + H+ + Nicotinamide adenine dinucleotide phosphate in the cytosol. Fe-enterobactin reduction via nadph, encoded by nfeF [ECOLIN_RS17720].
- H+ + Methylglyoxal + Nicotinamide adenine dinucleotide - reduced → Acetol cytosol + Nicotinamide adenine dinucleotide in the cytosol. Aldose reductase (methylglyoxal) (nadh), encoded by ydjG [ECOLIN_RS09880].
- Acetol cytosol + H+ + Nicotinamide adenine dinucleotide - reduced → (R)-Propane-1,2-diol + Nicotinamide adenine dinucleotide in the cytosol. Aldose reductase (acetol), encoded by gldA [ECOLIN_RS22785].
- 2-Octaprenyl-6-methoxyphenol + H+ + Nicotinamide adenine dinucleotide phosphate - reduced + O2 → 2-Octaprenyl-6-methoxy-1,4-benzoquinol + H2O + Nicotinamide adenine dinucleotide phosphate in the cytosol. 2-octaprenyl-6-methoxyphenol hydroxylase (NADPH), encoded by ubiH [ECOLIN_RS16185].
- 2-Octaprenyl-6-methoxy-1,4-benzoquinol + S-Adenosyl-L-methionine → 2-Octaprenyl-3-methyl-6-methoxy- 1,4-benzoquinol + S-Adenosyl-L-homocysteine + H+ in the cytosol. 2-Octaprenyl-6-methoxy-benzoquinol methylase (EC 2.1.1.201), encoded by ubiE [ECOLIN_RS22115].
- 2-Octaprenyl-3-methyl-6-methoxy- 1,4-benzoquinol + 2 ATP + 3 H2O + Nicotinamide adenine dinucleotide → 2-Octaprenyl-3-methyl-5-hydroxy-6-methoxy-1,4-benzoquinol + 2 ADP + 3 H+ + Nicotinamide adenine dinucleotide - reduced + 2 Phosphate in the cytosol. 2-Octaprenyl-3-methyl-6-methoxy-1,4-benzoquinol hydroxylase (anaerobic), no gene assigned.
- 2-Octaprenyl-3-methyl-5-hydroxy-6-methoxy-1,4-benzoquinol + S-Adenosyl-L-methionine → S-Adenosyl-L-homocysteine + H+ + Ubiquinol-8 in the cytosol. 3-Dimethylubiquinonol 3-methyltransferase (EC 2.1.1.64), encoded by ubiG [ECOLIN_RS13020].
- 2-Octaprenyl-3-methyl-6-methoxy- 1,4-benzoquinol + H+ + Nicotinamide adenine dinucleotide phosphate - reduced + O2 → 2-Octaprenyl-3-methyl-5-hydroxy-6-methoxy-1,4-benzoquinol + H2O + Nicotinamide adenine dinucleotide phosphate in the cytosol. 2-Octaprenyl-3-methyl-6-methoxy-1,4-benzoquinol hydroxylase (NADPHl), encoded by ubiF [ECOLIN_RS03560].
- 2-Octaprenyl-3-methyl-6-methoxy- 1,4-benzoquinol + 0.5 O2 → 2-Octaprenyl-3-methyl-5-hydroxy-6-methoxy-1,4-benzoquinol in the cytosol. 2-Octaprenyl-3-methyl-6-methoxy-1,4-benzoquinol hydroxylase, encoded by ubiF [ECOLIN_RS03560].
- 3-Hydroxypropanal + H+ + Nicotinamide adenine dinucleotide phosphate - reduced ⇌ 1,3-Propanediol + Nicotinamide adenine dinucleotide phosphate in the cytosol. 1,3-propanediol dehydrogenase, encoded by yqhD [ECOLIN_RS17335].
- ADP + H+ + Thiamine diphosphate → Adenosine thiamine triphosphate + Phosphate in the cytosol. ThDP adenylyl transferase (EC 2.7.7), no gene assigned.
- Glycerol 2-phosphate + H2O → Glycerol + Phosphate in the cytosol. Glycerol-2-phosphate phosphatase (EC 3.1.3.19), encoded by suhB [ECOLIN_RS14380].
- (S)-2-Hydroxyglutarate + O2 → 2-Oxoglutarate + Hydrogen peroxide in the cytosol. S-2-hydroxyglutarate oxidase, encoded by lhgD [ECOLIN_RS14835].
- Cholate c + Nicotinamide adenine dinucleotide → 3?,12?-dihydroxy-7-oxo-5?-cholan-24-oate + H+ + Nicotinamide adenine dinucleotide - reduced in the cytosol. 7-?-hydroxysteroid dehydrogenase, encoded by hdhA [ECOLIN_RS09035].
- H2O + Nicotinamide adenine dinucleotide phosphate - reduced → (R)-NADPHX in the cytosol. NADPH hydratase, encoded by gapA [ECOLIN_RS09920] (can also be spontaneous).
- (R)-NADPHX ⇌ (S)-NADPHX in the cytosol. NADPHX epimerase, encoded by nnr [ECOLIN_RS24205].
- (S)-NADPHX + ADP → AMP + H+ + Nicotinamide adenine dinucleotide phosphate - reduced + Phosphate in the cytosol. NADPHX dehydratase, encoded by nnr [ECOLIN_RS24205].
- H2O + Nicotinamide adenine dinucleotide phosphate - reduced → (S)-NADPHX in the cytosol. NADPH hydratase, encoded by gapA [ECOLIN_RS09920] (can also be spontaneous).
- H2O + Nicotinamide adenine dinucleotide - reduced → Adenosine 5'-(3-{5-[(2S)-5-carbamoyl-2-hydroxy-3,4-dihydropyridin-1-yl]-5-deoxy-?-D-ribofuranosyl} dihydrogen diphosphate) in the cytosol. NADH hydratase, encoded by gapA [ECOLIN_RS09920] (can also be spontaneous).
- Adenosine 5'-(3-{5-[(2S)-5-carbamoyl-2-hydroxy-3,4-dihydropyridin-1-yl]-5-deoxy-?-D-ribofuranosyl} dihydrogen diphosphate) + ADP → AMP + H+ + Nicotinamide adenine dinucleotide - reduced + Phosphate in the cytosol. NADHX dehydratase, encoded by nnr [ECOLIN_RS24205].
- Phenylhydantoin + H2O → Phenylureidoacetic acid in the cytosol. Phenylhydantoinase, encoded by hyuA [ECOLIN_RS16015].
- Tellurite + S-Adenosyl-L-methionine → Methanetelluronate + S-Adenosyl-L-homocysteine in the cytosol. Tellurite methyltransferase, encoded by tehB [ECOLIN_RS08260].
- H+ + Phosphoenolpyruvate + UDP → Pyruvate + UTP in the cytosol. Pyruvate kinase(2) (EC 2.7.1.40), encoded by pykA [ECOLIN_RS10330].
- 6,7-Dihydropteridine + 3 H+ + Nicotinamide adenine dinucleotide phosphate - reduced → 5,6,7,8-tetrahydropteridine + Nicotinamide adenine dinucleotide phosphate in the cytosol. Dihydropteridine reductase (EC 1.5.1.34), encoded by nfsB [ECOLIN_RS03160].
- 6,7-Dihydropteridine + 3 H+ + Nicotinamide adenine dinucleotide - reduced → Nicotinamide adenine dinucleotide + 5,6,7,8-tetrahydropteridine in the cytosol. Dihydropteridine reductase (NADH) (EC 1.5.1.34), encoded by nfsB [ECOLIN_RS03160].
- H+ + O-Succinylbenzoyl-CoA → 1,4-dihydroxy-2-napthoyl-CoA + H2O in the cytosol. 1,4-dihydroxy-2-napthoyl-CoA synthase, encoded by menB [ECOLIN_RS13175].
- 1,4-dihydroxy-2-napthoyl-CoA + H2O → Coenzyme A + 1,4-Dihydroxy-2-naphthoate + H+ in the cytosol. 1,4-dihydroxy-2-napthoyl-CoA thioesterase, encoded by menI [ECOLIN_RS09425].
- 1,4-Dihydroxy-2-naphthoate + H+ + All-trans-Octaprenyl diphosphate → 2-Demethylmenaquinol 8 + CO2 + Diphosphate in the cytosol. 1,4-dihydroxy-2-naphthoate octaprenyltransferase (EC 2.5.1.74), encoded by menA [ECOLIN_RS22630].
- Diacetylchitobiose-6-phosphate + H2O → N-monoacetylchitobiose 6'-phosphate + Acetate in the cytosol. Chito-oligosaccharide mono-deacetylase, encoded by chbG [ECOLIN_RS09665].
- H2O + N-monoacetylchitobiose 6'-phosphate → D-Glucosamine + N-Acetyl-D-glucosamine 6-phosphate in the cytosol. Monoacetylchitobiose-6-phosphate hydrolase, encoded by chbF [ECOLIN_RS09670].
- Isoprimeverose + H2O → D-Glucose + D-Xylose in the cytosol. ?-D-xyloside xylohydrolase, encoded by yicI [ECOLIN_RS20860].
- D-Erythrose 4-phosphate + H2O → D-erythrose + Phosphate in the cytosol. Erythrose-4-phosphate phosphatase, encoded by ybiV [ECOLIN_RS04375] or hxpA [ECOLIN_RS13310] or yqaB [ECOLIN_RS15000] or yigL [ECOLIN_RS21965] or hxpB [ECOLIN_RS09640].
- 6-deoxy-6-sulphofructose + ATP → ADP + H+ + 6-deoxy-6-sulphofructose 1-phosphate in the cytosol. 6-deoxy-6-sulfofructose kinase, encoded by yihV [ECOLIN_RS22340].
- 6-deoxy-6-sulphofructose 1-phosphate → Sulpholactaldehyde + Dihydroxyacetone phosphate in the cytosol. 6-deoxy-6-sulfofructose-1-phosphate aldolase, encoded by yihT [ECOLIN_RS22350].
- H+ + Nicotinamide adenine dinucleotide - reduced + Sulpholactaldehyde → 2,3-Dihydroxypropane-1-sulfonate + Nicotinamide adenine dinucleotide in the cytosol. 3-sulfolactaldehyde reductase, encoded by yihU [ECOLIN_RS22345].
- L-Malate + O2 → Hydrogen peroxide + Oxaloacetate in the cytosol. Malate oxidase (EC 1.1.5.4), no gene assigned.
- 2 Fe(III)dicitrate + Nicotinamide adenine dinucleotide phosphate - reduced → 4 Citrate + 2 Fe2+ + H+ + Nicotinamide adenine dinucleotide phosphate in the cytosol. Ferric-dicitrate reductase via nadph, encoded by nfeF [ECOLIN_RS17720].
- Citrate → Acetate + Oxaloacetate in the cytosol. Citrate lyase (EC 4.1.3.6), encoded by citX [ECOLIN_RS03355] and citD [ECOLIN_RS03370] and citE [ECOLIN_RS03365] and citF [ECOLIN_RS03360].
- S-Adenosyl-L-methionine + Nicotinamide adenine dinucleotide phosphate - reduced + L-Tyrosine → Dehydroglycine + P-Cresol + 5'-Deoxyadenosine + H+ + L-Methionine + Nicotinamide adenine dinucleotide phosphate in the cytosol. Tyrosine lyase (EC 4.1.99.19), encoded by thiG [ECOLIN_RS23020].
- Dehydroglycine + H2O + H+ → Glyoxylate + Ammonium in the cytosol. Dehydroglycine Hydratase, spontaneous (no gene).
- 3-Phosphohydroxypyruvate + H2O → Hydroxypyruvate + Phosphate in the cytosol. 3-phosphohydroxypyruvate phosphatase, encoded by nudL [ECOLIN_RS10085].
- ATP + Pseudouridine → Pseudouridine 5 phosphate + ADP + H+ in the cytosol. Pseudouridine kinase, encoded by psuK [ECOLIN_RS12670].
- Nicotinamide adenine dinucleotide phosphate + Quinate → 3-Dehydroquinate + 2 H+ + Nicotinamide adenine dinucleotide phosphate - reduced in the cytosol. Quinate dehydrogenase (NADP), encoded by ydiB [ECOLIN_RS09455].
- L-rhamnonate ⇌ H2O + 2-dehydro-3-deoxy-L-rhamnonate in the cytosol. L-rhamnonate dehydratase, encoded by rhmD [ECOLIN_RS13095].
- 3-hydroxybenzoyl-CoA + H2O → 3-Hydroxybenzoate + Coenzyme A in the cytosol. 3-hydroxybenzoyl-CoA thioesterase, encoded by entH [ECOLIN_RS03275].
- S-Adenosyl-L-methionine + Prephenate → Carboxy-S-adenosyl-L-methionine + H2O + Phenylpyruvate in the cytosol. Carboxy-S-adenosyl-L-methionine synthase, encoded by cmoA [ECOLIN_RS10695].
- GMP-N-?-(N-?-acetyl lysine methyl ester) 5'-phosphoramidate + H2O → N-?-acetyl lysine methyl ester + GMP in the cytosol. Purine Nucleoside Phorphoramidase, encoded by hinT [ECOLIN_RS06370].
- 4-Hydroxy-L-threonine + ATP → ADP + H+ + O-Phospho-4-hydroxy-L-threonine in the cytosol. 4-Hydroxy-L-threonine kinase (EC 2.7.1), encoded by thrB [ECOLIN_RS00015].
- KDO(2)-lipid (A) + Phosphatidylethanolamine (dioctadec-11-enoyl, n-C18:1) → 1,2-Diacyl-sn-glycerol (dioctadec-11-enoyl, n-C18:1) + Phosphoethanolamine KDO(2)-lipid (A) in the periplasm. Phosphoethanolamine transferase (c-C16:1), encoded by eptB [ECOLIN_RS20295].
- Methylphosphonic acid + ATP → ?-D-ribose-1-methylphosphonate-5-triphosphate + Adenine in the cytosol. ?-D-ribose 1-methylphosphonate 5-triphosphate synthase, encoded by phnL [ECOLIN_RS23720] and phnH [ECOLIN_RS23740] and phnI [ECOLIN_RS23735] and phnG [ECOLIN_RS23745].
- H2O + ?-D-ribose-1-methylphosphonate-5-triphosphate → H+ + Diphosphate + ?-D-ribose-1-methylphosphonate 5-phosphate in the cytosol. RPnTP hydrolase, encoded by phnM [ECOLIN_RS23715].
- ?-D-ribose-1-methylphosphonate 5-phosphate → Methane + 5-phospho-?-D-ribose 1,2-cyclic phosphate in the cytosol. Carbon-phosphorous lyase, encoded by phnJ [ECOLIN_RS23730].
- H2O + 5-phospho-?-D-ribose 1,2-cyclic phosphate → H+ + D-Ribose 1,5-bisphosphate in the cytosol. 5-phospho-?-D-ribosyl 1,2-cyclic phosphate phosphodiesterase, encoded by phnP [ECOLIN_RS23700].
- 2-Octaprenylphenol + H+ + Nicotinamide adenine dinucleotide phosphate - reduced + O2 → 2-Octaprenyl-6-hydroxyphenol + H2O + Nicotinamide adenine dinucleotide phosphate in the cytosol. 2-Octaprenylphenol hydroxylase (NADPH), encoded by ubiI [ECOLIN_RS16180].
- D-Fructose 1-phosphate + H2O → D-Fructose + Phosphate in the cytosol. D-fructose 1-phosphate phosphatase, encoded by yqaB [ECOLIN_RS15000] or hxpA [ECOLIN_RS13310] or ybiV [ECOLIN_RS04375] or yidA [ECOLIN_RS21290].
- FMN + H2O → Riboflavin + Phosphate in the periplasm. Acid phosphatase (FMN), encoded by phoA [ECOLIN_RS02330].
- 4,5-dihydroxy-2,3-pentanedione → (2R,4S)-2-methyl-2,4-dihydroxydihydrofuran-3-one in the cytosol. 4,5-dihydroxy-2,3-pentanedione cyclization (spontaneous), spontaneous (no gene).
- (2R,4S)-2-methyl-2,4-dihydroxydihydrofuran-3-one + H2O → (2R,4S)-2-methyl-2,3,3,4-tetrahydroxytetrahydrofuran in the cytosol. (2R,4S)-2-methyl-2,3,3,4-tetrahydroxytetrahydrofuran synthesis (spontaneous), spontaneous (no gene).
- H+ + Nicotinamide adenine dinucleotide - reduced + O2 + Uracil → Nicotinamide adenine dinucleotide + Ureidoacrylate peracid in the cytosol. Pyrimidine oxygenase, encoded by rutF [ECOLIN_RS26450] and rutA [ECOLIN_RS05280].
- Diacetylchitobiose-6-phosphate + H2O → N-Acetyl-D-glucosamine 6-phosphate + N-Acetyl-D-glucosamine in the cytosol. Diacetylchitobiose-6-phosphate hydrolase, encoded by chbF [ECOLIN_RS09670].
- Ferric 2,3-dihydroxybenzoylserine → 2,3-dihydroxybenzoylserine + Iron (Fe3+) in the cytosol. Release of Fe(III) from ferric 2,3-dihydroxybenzoylserine, no gene assigned.
- Fe-enterobactin + 3 H2O → 3 2,3-dihydroxybenzoylserine + Iron (Fe3+) + 3 H+ in the cytosol. Enterochelin Esterase (Fe containing), encoded by fes [ECOLIN_RS03210].
- N-Acetyl-L-glutamate 5-semialdehyde + H2O → Acetate + L-Glutamate 5-semialdehyde in the cytosol. N-acetylornithine deacetylase, encoded by argE [ECOLIN_RS22840].
- 2-Octaprenyl-6-methoxyphenol + 2 ATP + 3 H2O + Nicotinamide adenine dinucleotide → 2-Octaprenyl-6-methoxy-1,4-benzoquinol + 2 ADP + 3 H+ + Nicotinamide adenine dinucleotide - reduced + 2 Phosphate in the cytosol. 2-octaprenyl-6-methoxyphenol hydroxylase (anaerobic), no gene assigned.
- 2-Octaprenyl-6-methoxyphenol + 0.5 O2 → 2-Octaprenyl-6-methoxy-1,4-benzoquinol in the cytosol. 2-octaprenyl-6-methoxyphenol hydroxylase, encoded by ubiH [ECOLIN_RS16185].
- 2-Octaprenylphenol + 0.5 O2 → 2-Octaprenyl-6-hydroxyphenol in the cytosol. 2-Octaprenylphenol hydroxylase, encoded by ubiB [ECOLIN_RS22125].
- Iron (Fe3+) + Salmochelin-S4 → Salmochelin-S4-Fe-III in the extracellular space. Salmochelin S4 Fe III binding spontaneous, spontaneous (no gene).
- Salmochelin-S2 + Iron (Fe3+) → Salmochelin-S2-Fe-III in the extracellular space. Salmochelin s2 Fe III sequestration, spontaneous (no gene).
- 4,5-dihydroxy-2,3-pentanedione → 4-hydroxy-5-methyl-3(2H)-furanone + H2O in the cytosol. 4,5-dihydroxy-2,3-pentanedione cyclization (spontaneous), spontaneous (no gene).
- Flavodoxin (oxidized) - obsolete + H+ + Nicotinamide adenine dinucleotide phosphate - reduced → Flavodoxin (reduced) - obsolete + Nicotinamide adenine dinucleotide phosphate in the cytosol. Flavodoxin reductase (NADPH) (EC 1.19.1.1), encoded by (fldA [ECOLIN_RS03710] and fpr [ECOLIN_RS22600]) or (fldB [ECOLIN_RS16130] and fpr [ECOLIN_RS22600]).
- Chitobiose-6-phosphate + H2O → N-Acetyl-D-glucosamine 6-phosphate + N-Acetyl-D-glucosamine in the cytosol. Chitobiose-6-phosphate hydrolase, encoded by chbF [ECOLIN_RS09670]. Closed in the default model.
- O-Succinylbenzoyl-CoA → Coenzyme A + 1,4-Dihydroxy-2-naphthoate in the cytosol. Naphthoate synthase (EC 4.1.3.36), encoded by menB [ECOLIN_RS13175].
- D-Tagatose-1-phosphate + ATP → ADP + H+ + D-Tagatose 1,6-biphosphate in the cytosol. D Tagatose 1 phosphate kinase, encoded by pfkB [ECOLIN_RS09620].
- N1-(5-Phospho-alpha-D-ribosyl)-5,6-dimethylbenzimidazole + Adenosine-GDP-cobinamide → Adenosylcobalamin-phosphate + GMP + H+ in the cytosol. Adenosylcobalamin phosphate synthase, encoded by cobS [ECOLIN_RS11625].
- Octadecenoyl-CoA (n-C18:1CoA) → Trans-Octadec-2-enoyl-CoA in the cytosol. 3-cis-2-trans-enoyl-CoA isomerase (EC 5.3.3.8), encoded by fadB [ECOLIN_RS25970].
- Arabino-3-hexulose-6-P → D-Fructose 6-phosphate in the cytosol. Arabino-3-hexulose-6-P Isomerase, encoded by C_RS22475 [ECOLIN_RS22005].
- (S)-3-Hydroxyisobutyryl-CoA + H2O → 3-Hydroxy-2-methylpropanoate + Coenzyme A + H+ in the cytosol. 3-hydroxyisobutyryl-CoA hydrolase (EC 3.1.2.4), encoded by C_RS23790 [ECOLIN_RS23380] or C_RS25030 [ECOLIN_RS24420].
- Dihydrolipoamide + Nicotinamide adenine dinucleotide → Lipoamide + H+ + Nicotinamide adenine dinucleotide - reduced in the cytosol. Pyruvate dehydrogenase (dihydrolipoamide dehydrogenase) reversible (EC 1.8.1.4), encoded by C_RS23845 [ECOLIN_RS23435].
- Hexadecenoyl-CoA (n-C16:1CoA) → Trans-Hexadec-2-enoyl-CoA in the cytosol. 3-cis-2-trans-enoyl-CoA isomerase (EC 5.3.3.8), encoded by fadB [ECOLIN_RS25970].
- Tetradecenoyl-CoA (n-C14:1CoA) → Trans-Tetradec-2-enoyl-CoA in the cytosol. 3-cis-2-trans-enoyl-CoA isomerase (EC 5.3.3.8), encoded by fadB [ECOLIN_RS25970].
- 2-C-methyl-D-erythritol 2,4-cyclodiphosphate + Nicotinamide adenine dinucleotide - reduced → 1-hydroxy-2-methyl-2-(E)-butenyl 4-diphosphate + H2O + Nicotinamide adenine dinucleotide in the cytosol. 2C-methyl-D-erythritol 2,4 cyclodiphosphate dehydratase, encoded by ispG [ECOLIN_RS14290].
- Co2+ + Dihydrosirohydrochlorin → Cobalt-precorrin-2 + 2 H+ in the cytosol. Sirohydrochlorin cobaltochelatase (EC 4.99.1.3), encoded by cysG [ECOLIN_RS19285].
- Cellobiose 6 phosphate → D-Glucose 6-phosphate + D-Glucose in the cytosol. Cellobiose hydrolase (EC 3.2.1.86), encoded by C_RS09195 [ECOLIN_RS08745].
- Piperideine + 2 H2O + Nicotinamide adenine dinucleotide → 5-Aminopentanoate + H+ + Nicotinamide adenine dinucleotide - reduced in the cytosol. Piperideine dehydrogenase (EC 1.5.1), encoded by garR [ECOLIN_RS17960].
- Periplasmic lipid A binding protein + 1' Phosphoethanolamin lipidIVa → 1' Phosphoethanolamin lipidIVa in the periplasm. Phosphoethanolamine lipid IVa transport via vector periplasm to extracellular, encoded by (lptB [ECOLIN_RS18420] and lptF [ECOLIN_RS24700] and lptG [ECOLIN_RS24705]) or (lptB [ECOLIN_RS18420] and lptF [ECOLIN_RS24700] and lptG [ECOLIN_RS24705] and lptC [ECOLIN_RS18410]).
- 2,3-dehydroadipyl-CoA + H2O → (3S)-3-Hydroxyadipyl-CoA in the cytosol. 2,3-dehydroadipyl-CoA hydratase (EC 4.2.1.17), encoded by fadB [ECOLIN_RS25970] or fadJ [ECOLIN_RS13550].
- N Acetyl D galactosamine 6 phosphate + H2O → D Galactosamine 6 phosphate + Ammonium in the cytosol. D Galactosamine 6 phosphate isomerase, encoded by C_RS18500 [ECOLIN_RS18080].
- N Acetyl D galactosamine 6 phosphate → D-Tagatose 6-phosphate in the cytosol. Galactosamine-6-phosphate isomerase, encoded by C_RS18500 [ECOLIN_RS18080].
- Salicin + H2O → 2-(Hydroxymethyl)phenol + D-Glucose in the cytosol. Salicin hydrolase (EC 3.2.1.21), encoded by C_RS09195 [ECOLIN_RS08745].
- R1 glucosyl inner core oligosaccharide lipid A with laurate + UDPglucose → R1 glucosyl glucosyl inner core oligosaccharide lipid A with laurate + H+ + UDP in the cytosol. Glucosyltransferase I LPS R1 core synthesis, encoded by C_RS20995 [ECOLIN_RS20665].
- R1 glucosyl inner core oligosaccharide lipid A + UDPglucose → R1 glucosyl glucosyl inner core oligosaccharide lipid A + H+ + UDP in the cytosol. Glucosyltransferase I LPS R1 core synthesis, encoded by C_RS20995 [ECOLIN_RS20665].
- R1 glucosyl glucosyl glucosyl inner core oligosaccharide lipid A with laurate + UDPgalactose → R1 galactosyl glucosyl glucosyl glucosyl inner core oligosaccharide lipid A with laurate + H+ + UDP in the cytosol. Galactosyltransferase I  LPS R1 core synthesis, encoded by waaJ [ECOLIN_RS20680].
- R1 galactosyl glucosyl glucosyl glucosyl inner core oligosaccharide lipid A with laurate + UDPgalactose → Core oligosaccharide lipid A with laurate + H+ + UDP in the cytosol. Galactosyltransferase II  LPS R1 core synthesis, encoded by C_RS21000 [ECOLIN_RS20670].
- R1 glucosyl glucosyl glucosyl inner core oligosaccharide lipid A + UDPgalactose → R1 galactosyl glucosyl glucosyl glucosyl inner core oligosaccharide lipid A + H+ + UDP in the cytosol. Galactosyltransferase I  LPS R1 core synthesis, encoded by waaJ [ECOLIN_RS20680].
- R1 galactosyl glucosyl glucosyl glucosyl inner core oligosaccharide lipid A + UDPgalactose → Core oligosaccharide lipid A + H+ + UDP in the cytosol. Galactosyltransferase II  LPS R1 core synthesis, encoded by C_RS21000 [ECOLIN_RS20670].
- Heptosyl phospho heptosyl heptosyl kdo2 lipidA with laurate + ATP → R1 inner core oligosaccharide lipid A E coli with laurate + ADP + H+ in the cytosol. LPS heptose kinase II  LPS core synthesis, encoded by waaY [ECOLIN_RS20675].
- Quercetin + O2 → 2 Protocatechoylphloroglucinolcarboxylate + Carbon monoxide in the cytosol. Quercetin 2 3 dioxygenase (EC 1.13.11.24), encoded by ECOLIN_RS17895 or ECOLIN_RS19680.
- 6-Phospho-beta-D-glucosyl-(1,4)-D-glucose + H2O → D-Glucose 6-phosphate + D-Glucose in the cytosol. D-cellobiose 6`-phosphate hydrolase, encoded by C_RS09195 [ECOLIN_RS08745].
- Gly glu L + H2O → L-Glutamate + Glycine in the cytosol. Aminopeptidase, encoded by pepD [ECOLIN_RS01800].
- Gly pro L + H2O → Glycine + H+ + L-Proline in the cytosol. Aminopeptidase, encoded by ECOLIN_RS22185 or ECOLIN_RS25965.
- Sorbose 1-phosphate + Nicotinamide adenine dinucleotide phosphate - reduced + H+ → D-Sorbitol 6-phosphate + Nicotinamide adenine dinucleotide phosphate in the cytosol. L-sorbose 1-phosphate reductase (NADPH), encoded by C_RS23600 [ECOLIN_RS23190].
- Ala L asp L + H2O → L-Alanine + L-Aspartate in the cytosol. Aminopeptidase, encoded by pepD [ECOLIN_RS01800].
- Ala-Gln + H2O → L-Alanine + L-Glutamine in the cytosol. Aminopeptidase, encoded by pepD [ECOLIN_RS01800].
- ATP + N2-Formyl-N1-(5-phospho-D-ribosyl)glycinamide + L-Glutamine + H2O → 2-(Formamido)-N1-(5-phospho-D-ribosyl)acetamidine + ADP + L-Glutamate + H+ + Phosphate in the cytosol. Phosphoribosylformylglycinamidine synthase (EC 6.3.5.3), encoded by purL [ECOLIN_RS14470].
- ATP + 2-(Formamido)-N1-(5-phospho-D-ribosyl)acetamidine → ADP + 5-amino-1-(5-phospho-D-ribosyl)imidazole + 2 H+ + Phosphate in the cytosol. Phosphoribosylaminoimidazole synthase (EC 6.3.3.1), encoded by purM [ECOLIN_RS14190].
- 5-amino-1-(5-phospho-D-ribosyl)imidazole + ATP + Bicarbonate → 5-phosphoribosyl-5-carboxyaminoimidazole + ADP + H+ + Phosphate in the cytosol. Phosphoribosylaminoimidazole carboxylase (EC 6.3.4.18), encoded by purK [ECOLIN_RS03025].
- 5-amino-1-(5-phospho-D-ribosyl)imidazole + H2O + Nicotinamide adenine dinucleotide → 4-Amino-2-methyl-5-phosphomethylpyrimidine + 2 Formate + 3 H+ + Nicotinamide adenine dinucleotide - reduced in the cytosol. 4-amino-2-methyl-5-phosphomethylpyrimidine synthetase, encoded by thiC [ECOLIN_RS23040].
- Ala L glu L + H2O → L-Alanine + L-Glutamate in the cytosol. Aminopeptidase, encoded by pepD [ECOLIN_RS01800].
- L-alanylglycine + H2O → L-Alanine + Glycine in the cytosol. Aminopeptidase, encoded by pepD [ECOLIN_RS01800].
- Ala-His + H2O → L-Alanine + L-Histidine in the cytosol. Aminopeptidase, encoded by pepD [ECOLIN_RS01800].
- Ala-Leu + H2O → L-Alanine + L-Leucine in the cytosol. Aminopeptidase, encoded by pepD [ECOLIN_RS01800].
- Ala L Thr L + H2O → L-Alanine + L-Threonine in the cytosol. Aminopeptidase, encoded by pepD [ECOLIN_RS01800].
- Gly asn L + H2O → L-Asparagine + Glycine in the cytosol. Aminopeptidase, encoded by pepD [ECOLIN_RS01800].
- Gly-Gln + H2O → L-Glutamine + Glycine in the cytosol. Aminopeptidase, encoded by pepD [ECOLIN_RS01800].
- Gly-Met + H2O → Glycine + L-Methionine in the cytosol. Aminopeptidase, encoded by pepD [ECOLIN_RS01800].
- Met L ala L + H2O + H+ → L-Alanine + L-Methionine in the cytosol. Aminopeptidase, encoded by pepD [ECOLIN_RS01800].
- Reduced riboflavin + 2 Fe(III)hydroxamate → 2 Fe2+ + 2 Fe(III)hydoxamate, unloaded + 2 H+ + Riboflavin in the cytosol. Fe(III)hydroxamate reductase, no gene assigned.
- H+ + Nicotinamide adenine dinucleotide phosphate - reduced + Riboflavin → Nicotinamide adenine dinucleotide phosphate + Reduced riboflavin in the cytosol. Flavin reductase (EC 1.5.1.41, 1.5.1.30), encoded by fre [ECOLIN_RS22160] or (cysJ [ECOLIN_RS15410] and cysI [ECOLIN_RS15405]).
- 2 Fe-enterobactin + Reduced riboflavin → 2 Enterochelin + 2 Fe2+ + 2 H+ + Riboflavin in the cytosol. Fe-enterobactin reduction (Fe(III)-unloading), no gene assigned.
- H+ + Nicotinamide adenine dinucleotide - reduced + Riboflavin → Nicotinamide adenine dinucleotide + Reduced riboflavin in the cytosol. Flavin reductase (NAD) (EC 1.5.1.41, 1.5.1.36), encoded by fre [ECOLIN_RS22160].
- 2 Aerobactin + Reduced riboflavin → 2 Aerobactin minus Fe3 + 2 Fe2+ + 2 H+ + Riboflavin in the cytosol. Aerobactin reductase, no gene assigned.
- 2 Generic ferrioxamine-Fe-III + Reduced riboflavin → 2 Fe2+ + 2 Ferroxamine minus Fe(3) + 2 H+ + Riboflavin in the cytosol. Ferroxamine reductase, encoded by fhuF [ECOLIN_RS25060].
- 2 Ferrichrome + Reduced riboflavin → 2 Fe2+ + 2 Ferrichrome minus Fe(III) + 2 H+ + Riboflavin in the cytosol. Ferrichrome reductase, no gene assigned.
- 2 Coprogen + Reduced riboflavin → 2 Coprogen unloaded (no Fe(III)) + 2 Fe2+ + 2 H+ + Riboflavin in the cytosol. Coprogen(Fe(III)) reductase, no gene assigned.
- 3-Oxooctadecanoyl-CoA + H+ + Nicotinamide adenine dinucleotide - reduced ⇌ (S)-3-Hydroxyoctadecanoyl-CoA + Nicotinamide adenine dinucleotide in the cytosol. 3-hydroxyacyl-CoA dehydrogenase (3-oxooctadecanoyl-CoA), peroxisomal (EC 1.1.1.35), encoded by fadB [ECOLIN_RS25970] or fadJ [ECOLIN_RS13550].
- (S)-3-Hydroxyoctadecanoyl-CoA + Nicotinamide adenine dinucleotide → 3-Oxooctadecanoyl-CoA + H+ + Nicotinamide adenine dinucleotide - reduced in the cytosol. 3-hydroxyacyl-CoA dehydrogenase (3-oxooctadecanoyl-CoA) (EC 1.1.1.35), encoded by fadB [ECOLIN_RS25970] or fadJ [ECOLIN_RS13550].